PDE6A (phosphodiesterase 6A, cGMP-specific, rod, alpha)
Signalling relations curated in SPIKE. Organism: Homo sapiens.

- Member of: PDE6 (complex)